MNXR150793: (1'S)-averantin,[reduced NADPH---hemoprotein reductase]:oxygen oxidoreductase (5'-hydroxylating)

Reaction: [Reduced NADPH---hemoprotein reductase] (MNXM728239) + O2 (MNXM735438) + (1'S)-averantin (MNXM8323) = [Oxidized NADPH---hemoprotein reductase] (MNXM729103) + (1'S,5'S)-5'-hydroxyaverantin (MNXM9371) + H2O (WATER)
Not balanced or not checked.
Compounds:
- [Reduced NADPH---hemoprotein reductase] (MNXM728239; keggC:C03024)
- O2 (MNXM735438; chebi:15379), O2, charge 0, SMILES O=O
- (1'S)-averantin (MNXM8323; chebi:77899), C20H19O7, charge -1, SMILES CCCCC[C@H](O)C1=C(O)C=C2C(=O)C3=C(C(=O)C2=C1O)C(O)=CC([O-])=C3
- [Oxidized NADPH---hemoprotein reductase] (MNXM729103; keggC:C03161)
- (1'S,5'S)-5'-hydroxyaverantin (MNXM9371; chebi:77900), C20H19O8, charge -1, SMILES C[C@H](O)CCC[C@H](O)C1=C(O)C=C2C(=O)C3=C(C(=O)C2=C1O)C(O)=CC([O-])=C3
- H2O (WATER; mnx:WATER), H2O, charge 0, SMILES [H]O[H]
EC numbers: 1.14.14.116 (averantin hydroxylase)

The same reaction in each source database:
- KEGG R10317 ((1'S)-averantin,[reduced NADPH---hemoprotein reductase]:oxygen oxidoreductase (5'-hydroxylating)): (1'S)-Averantin + [Reduced NADPH---hemoprotein reductase] + Oxygen <=> (1'S,5'S)-5'-Hydroxyaverantin + [Oxidized NADPH---hemoprotein reductase] + H2O
